MNXR172644: nitroalkane oxidase

Reaction: nitrite + H(+) + H2O2 + cyclohexanone = 1-nitrocyclohexan + O2 + H2O
Mass and charge balanced.
Compounds:
- nitrite (MNXM107; chebi:16301), NO2, charge -1, SMILES O=N[O-]
- H(+) (MNXM1; mnx:PROTON), H, charge 1, SMILES [H+]
- H2O2 (MNXM732620; chebi:16240), H2O2, charge 0, SMILES [H]OO[H]
- cyclohexanone (MNXM835; chebi:17854), C6H10O, charge 0, SMILES O=C1CCCCC1
- 1-nitrocyclohexan (MNXM64733; chebi:74164), C6H11NO2, charge 0, SMILES O=[N+]([O-])C1CCCCC1
- O2 (MNXM735438; chebi:15379), O2, charge 0, SMILES O=O
- H2O (WATER; mnx:WATER), H2O, charge 0, SMILES [H]O[H]
EC numbers: 1.7.3.1 (nitroalkane oxidase)

The same reaction in each source database:
- SABIO-RK 14822: H2O + O2 + Nitrocyclohexane = H2O2 + Nitrite + Cyclohexanone
